Quercetin-mediated signaling pathway in the regulation of acute pancreatitis
Quercetin as a therapeutic agent for acute pancreatitis: a comprehensive review of antioxidant, anti-inflammatory, and immunomodulatory mechanisms. Zeyi Jiang, et al. Front Pharmacol. 2025;16(NA). PMC12066262, F3

Quercetin-mediated signaling pathway in the regulation of acute pancreatitis. This figure illustrates how quercetin modulates the molecular pathways involved in AP. It begins by activating Toll-like receptor 4 (TLR4), initiating a cascade of signaling events involving molecules such as protein kinase C delta (PKCδ), c-Jun N-terminal kinase 1/2 (JNK1/2), and c-Jun. These molecules subsequently interact with nuclear factor erythroid 2-related factor 2 (Nrf2) and heme oxygenase-1 (HO-1), influencing the production of pro-inflammatory cytokines, including tumor necrosis factor-alpha (TNF-α), interleukin-6 (IL-6), interleukin-1 beta (IL-1β), and inducible nitric oxide synthase (iNOS). Quercetin also attenuates nuclear factor-kappa B (NF-κB) activation by inhibiting inhibitor of kappa B-alpha (IκBα), leading to reduced expression of inflammation-related genes. Additionally, quercetin activates peroxisome proliferator-activated receptor gamma (PPAR-γ), which mediates anti-inflammatory effects. This figure highlights the key molecular processes through which quercetin mitigates inflammation in AP

Automatic matches of the figure's words to Homo sapiens gene names (unchecked): ICAM1, TLR4, GABPA, NFE2L2, NFKB1, PIK3CA, PIK3CB, PIK3CD, PIK3CG, PIK3R3, PIK3R4, PIK3R5, PIK3R6, PIK3R1, PIK3R2, HMOX1, MAPK8, MAPK9, JUN, FOS, FOSB, JUNB, JUND, TNF, IL6, NOS2, ISYNA1, IL1A, IL1B, AKT1, AKT2, AKT3, IL10, TGFB1, TGFB2, TGFB3
